2-hydroxy trichodiene (cpd34457) in ModelSEED biochemistry

formula C15H24O, charge 0, mass 220.354; SMILES C=C1CC(O)C[C@]1(C)[C@]1(C)CC=C(C)CC1; InChIKey AFQODABBNISGQW-DMJDIKPUSA-N

Synonyms: 2-hydroxytrichodiene

MetaCyc CPD-18381

Formed in:
- O2 + Trichodiene + Reduced flavin <=> H2O + H+ + Flavin + 2-hydroxy trichodiene (rxn42211)
Consumed in:
- O2 + Reduced flavin + 2-hydroxy trichodiene <=> H2O + H+ + Flavin + 12,13-epoxy-9,10-trichoene-2-ol (rxn48495)